MNXR184140: reaction in the MetaNetX namespace

Reaction: D-glucuronate (MNXM1105765) + N-acetyl-beta-D-galactosamine (MNXM2543) + sulfate (MNXM58) = Chondroitin-sulfates (MNXM736615)
Not balanced or not checked.
Compounds:
- D-glucuronate (MNXM1105765; chebi:58720), C6H9O7, charge -1, SMILES O=C([O-])[C@H]1OC(O)[C@H](O)[C@@H](O)[C@@H]1O
- N-acetyl-beta-D-galactosamine (MNXM2543; chebi:28497), C8H15NO6, charge 0, SMILES CC(=O)N[C@@H]1[C@@H](O)[C@@H](O)[C@@H](CO)O[C@H]1O
- sulfate (MNXM58; chebi:16189), O4S, charge -2, SMILES O=S(=O)([O-])[O-]
- Chondroitin-sulfates (MNXM736615; seedM:cpd26723), C14H18NO18S2*2, charge -3, SMILES [*]O[C@@H]1O[C@H](CO)[C@H](OS(=O)(=O)[O-])[C@H](O[C@@H]2O[C@H](C(=O)[O-])[C@@H](O[*])[C@H](O)[C@H]2OS(=O)(=O)[O-])[C@H]1NC(C)=O

The same reaction in each source database:
- ModelSEED rxn41604: Chondroitin-sulfates = Sulfate + Glucuronate + N-Acetyl-beta-D-galactosamine
